Reaction: PMF (MNXM01) [side 1] + trans-4-hydroxy-L-proline (MNXM736064) [side 1] = PMF (MNXM01) [side 2] + trans-4-hydroxy-L-proline (MNXM736064) [side 2]
Mass and charge balanced. Transport between compartments.
Compounds:
- PMF (MNXM01; mnx:PMF), H, charge 1, SMILES [H+]
- trans-4-hydroxy-L-proline (MNXM736064; chebi:58375), C5H9NO3, charge 0, SMILES O=C([O-])[C@@H]1C[C@@H](O)C[NH2+]1

The same reaction in each source database:
- Rhea: 4-hydroxy-L-proline(in) + H(+)(in) = 4-hydroxy-L-proline(out) + H(+)(out)
- ModelSEED: H+ [outside] + trans-4-Hydroxy-L-proline [outside] = H+ [inside] + trans-4-Hydroxy-L-proline [inside]
- VMH: h [extracellular] + trans-4-hydroxy-L-proline [extracellular] => h [cytosol] + trans-4-hydroxy-L-proline [cytosol]
- VMH: h [periplasm] + trans-4-hydroxy-L-proline [periplasm] => h [cytosol] + trans-4-hydroxy-L-proline [cytosol]

Names: trans-4-Hydroxy-L-proline transport via proton symport

Source identifiers: Rhea 70663, ModelSEED rxn12590, VMH 4HPRO_LTt, VMH 4HPRO_LTtpp
MetaNetX MNXR137103
